Regulon: T-box(Ile) regulon
Species: Staphylococcus carnosus subsp. carnosus TM300
Database: RegPrecise 3
Biological process: Amino acid metabolism
Effector: Ile-tRNA
Regulator family: RF00230
Regulog: T-box(Ile) - Staphylococcaceae
Regulator type: RNA regulatory element
Size: 1 genes in 1 operons
Method: comparative genomics reconstruction; positions are relative to the first gene's start codon

Regulated operons:
Operon ileS
  Element: CACAGAGACAGACGC... at -225 (score 68)
  ileS (Sca_0806): Isoleucyl-tRNA synthetase (EC 6.1.1.5)
